Relations of Homo sapiens UGT2B7 in Recon X, through Pathway Commons
The pairs below are inferred automatically from reactions and complexes. Any citations are for those, not for the pair itself.

UGT2B7 catalyses a step that follows the step catalysed by AKR1C4 [PMID 7650035, 9295054, 11300766, 14643063, 15117964]; CYP26B1 [PMID 8295481, 10823918, 12091498]; EPHX1 [PMID 10933884]; SLC35D1 [PMID 1339448, 2229315, 2627761, 3090812, 3988241, 7263841 and 18 more]; STS [PMID 2765556, 2969800, 3988241, 7263841, 8333863, 8767510 and 5 more].
UGT2B7 controls consumption of 3,3',5-triiodo-L-thyronine [PMID 7263841, 8405382]; 3,3'-diiodo-L-thyronine [PMID 7263841]; 3,5-Diiodothyronine [PMID 3988241, 7263841, 8333863]; 9-cis-retinoate [PMID 8295481]; L-thyroxine [PMID 7263841, 8405382]; N-hydroxy-MeIQx [PMID 10537291]; UDP-alpha-D-glucuronate(3-) [PMID 1339448, 2229315, 2627761, 3090812, 3988241, 7263841 and 19 more]; androsterone [PMID 9295054, 11186130, 11300766, 14643063, 15117964]; isotretinoin [PMID 10702251].
UGT2B7 controls production of 10-Hydroxy-octadec-12Z-enoate-9-beta-D-glucuronide [PMID 10933884]; 12-Hydroxy-13-O-D-glucuronoside-octadec-9Z-enoate [PMID 10933884]; 12-O-D-Glucuronoside-13-hydroxyoctadec-9Z-enoate [PMID 10933884]; 4-Oxo-9-cis-retinoyl-beta-glucuronide [PMID 8295481]; 9-Hydroxy-10-O-D-glucuronoside-12Z-octadecenoate [PMID 10933884]; 9-cis-retinoyl-beta-D-glucuronide [PMID 8295481]; UDP(3-) [PMID 1339448, 2229315, 2627761, 3090812, 3988241, 7263841 and 17 more]; androsterone 3-glucosiduronic acid [PMID 9295054, 11300766, 14643063, 15117964]; rac-4-Hydroxy-4-O-(beta-D-glucuronide)-all-trans-retinyl acetate [PMID 10702251]; rac-5,6-Epoxy-retinoyl-beta-D-glucuronide [PMID 10702251].